H19 (H19, imprinted maternally expressed transcript (non-protein coding))
Signalling relations curated in SPIKE. Organism: Homo sapiens.

Upstream: E2F6 inhibits (-) H19 by transcription regulation. Generated from Curie catalysis cre1007 and reaction () [Calzone 2008, PMID 18319725]
Upstream: E2F1 activates (+) H19 by transcription regulation. Generated from Curie catalysis cre952 and reaction () [Calzone 2008, PMID 18319725]